Lymphatic and vasculature morphogenesis enabled by kif11 Drer
GO-CAM causal activity model. Organism: Danio rerio.

Activities:
1. activity of kif11 [mutant phenotype: PMID 41427784]
   is causally upstream of or within lymph vessel morphogenesis [mutant phenotype: PMID 41427784]
2. activity of kif11 [mutant phenotype: PMID 41427784]
   is causally upstream of or within vasculogenesis [mutant phenotype: PMID 41427784]

Gene products: kif11